MNXR202519: reaction in the MetaNetX namespace

Reaction: hexadecanoate (MNXM108) + reduced [NADPH--hemoprotein reductase] (MNXM1090405) + O2 (MNXM735438) = oxidized [NADPH--hemoprotein reductase] (MNXM1090406) + 9-hydroxyhexadecanoate (MNXM794431) + H2O (WATER)
Not balanced or not checked.
Compounds:
- hexadecanoate (MNXM108; chebi:7896), C16H31O2, charge -1, SMILES CCCCCCCCCCCCCCCC(=O)[O-]
- reduced [NADPH--hemoprotein reductase] (MNXM1090405; rheaG:11964)
- O2 (MNXM735438; chebi:15379), O2, charge 0, SMILES O=O
- oxidized [NADPH--hemoprotein reductase] (MNXM1090406; rheaG:11965)
- 9-hydroxyhexadecanoate (MNXM794431; chebi:195420), C16H31O3, charge -1, SMILES CCCCCCCC(O)CCCCCCCC(=O)[O-]
- H2O (WATER; mnx:WATER), H2O, charge 0, SMILES [H]O[H]

The same reaction in each source database:
- Rhea 76791: hexadecanoate + reduced [NADPH--hemoprotein reductase] + O2 = 9-hydroxyhexadecanoate + oxidized [NADPH--hemoprotein reductase] + H2O + H(+)
